# protein S100-A7
KEGG ortholog K21126
Symbol: S100A7

[Pathways]
Cornified envelope formation (map04382)
IL-17 signaling pathway (map04657)

[Genes in model organisms]
Homo sapiens (human): S100A7A, S100A7

[Cross-references]
TC: 8.A.81.1

[References]
Madsen P et al. Molecular cloning, occurrence, and expression of a novel partially secreted protein "psoriasin" that is highly up-regulated in psoriatic skin. J Invest Dermatol 97:701-12 (1991) PMID:1940442
